5-fluoroorotic acid (cpd30658) in ModelSEED biochemistry

formula C5H2FN2O4, charge -1, mass 174.0; SMILES O=C([O-])c1[nH]c(=O)[nH]c(=O)c1F; InChIKey SEHFUALWMUWDKS-UHFFFAOYSA-M

Synonyms: 5-fluoroorotate

MetaCyc CPD-22692

Formed in:
- 5-fluoroorotic acid [inside] <=> 5-fluoroorotic acid [outside] (rxn39226)